# Protein kinase C (Protein kinase C alpha type, PRKCA, UniProt P17252)

Organism: Homo sapiens
EC: 2.7.11.13

## Reactions it takes part in
Protein kinase C => Transcription factor AP-1

## Regulation
DG(18:0/20:4(5Z,8Z,11Z,14Z)/0:0) activates (+) Protein kinase C
Calcium activates (+) Protein kinase C
DG activates (+) Protein kinase C
Diacylglycerol activates (+) Protein kinase C
Protein kinase C activates (+) Calcium
Protein kinase C activates (+) STAT5A homodimer complex
Protein kinase C activates (+) STAT5B homodimer complex
DG(16:0/20:4(5Z,8Z,11Z,14Z)/0:0) activates (+) Protein kinase C
Protein kinase C activates (+) ERK1, ERK2
Protein kinase C activates (+) Inhibitor of nuclear factor kappa-B kinase
Receptor tyrosine-protein kinase erbB-2 activates (+) Protein kinase C
Diacylglycerol (DG or DAG) activates (+) Protein kinase C
Protein kinase C activates (+) Insulin
Protein kinase C activates (+) vesicle associated membrane protein 2

## Function
Calcium-activated, phospholipid- and diacylglycerol (DAG)-dependent serine/threonine-protein kinase that is involved in positive and negative regulation of cell proliferation, apoptosis, differentiation, migration and adhesion, tumorigenesis, cardiac hypertrophy, angiogenesis, platelet function and inflammation, by directly phosphorylating targets such as RAF1, BCL2, CSPG4, TNNT2/CTNT, or activating signaling cascade involving MAPK1/3 (ERK1/2) and RAP1GAP. Involved in cell proliferation and cell growth arrest by positive and negative regulation of the cell cycle. Can promote cell growth by phosphorylating and activating RAF1, which mediates the activation of the MAPK/ERK signaling cascade, and/or by up-regulating CDKN1A, which facilitates active cyclin-dependent kinase (CDK) complex formation in glioma cells. In intestinal cells stimulated by the phorbol ester PMA, can trigger a cell cycle arrest program which is associated with the accumulation of the hyper-phosphorylated growth-suppressive form of RB1 and induction of the CDK inhibitors CDKN1A and CDKN1B. Exhibits anti-apoptotic function in glioma cells and protects them from apoptosis by suppressing the p53/TP53-mediated activation of IGFBP3, and in leukemia cells mediates anti-apoptotic action by phosphorylating BCL2. During macrophage differentiation induced by macrophage colony-stimulating factor (CSF1), is translocated to the nucleus and is associated with macrophage development. After wounding, translocates from focal contacts to lamellipodia and participates in the modulation of desmosomal adhesion. Plays a role in cell motility by phosphorylating CSPG4, which induces association of CSPG4 with extensive lamellipodia at the cell periphery and polarization of the cell accompanied by increases in cell motility. During chemokine-induced CD4(+) T cell migration, phosphorylates CDC42-guanine exchange factor DOCK8 resulting in its dissociation from LRCH1 and the activation of GTPase CDC42 (PubMed:28028151). Is highly expressed in a number of cancer cells where it can act as a tumor promoter and is implicated in malignant phenotypes of several tumors such as gliomas and breast cancers. Negatively regulates myocardial contractility and positively regulates angiogenesis, platelet aggregation and thrombus formation in arteries. Mediates hypertrophic growth of neonatal cardiomyocytes, in part through a MAPK1/3 (ERK1/2)-dependent signaling pathway, and upon PMA treatment, is required to induce cardiomyocyte hypertrophy up to heart failure and death, by increasing protein synthesis, protein-DNA ratio and cell surface area. Regulates cardiomyocyte function by phosphorylating cardiac troponin T (TNNT2/CTNT), which induces significant reduction in actomyosin ATPase activity, myofilament calcium sensitivity and myocardial contractility. In angiogenesis, is required for full endothelial cell migration, adhesion to vitronectin (VTN), and vascular endothelial growth factor A (VEGFA)-dependent regulation of kinase activation and vascular tube formation. Involved in the stabilization of VEGFA mRNA at post-transcriptional level and mediates VEGFA-induced cell proliferation. In the regulation of calcium-induced platelet aggregation, mediates signals from the CD36/GP4 receptor for granule release, and activates the integrin heterodimer ITGA2B-ITGB3 through the RAP1GAP pathway for adhesion. During response to lipopolysaccharides (LPS), may regulate selective LPS-induced macrophage functions involved in host defense and inflammation. But in some inflammatory responses, may negatively regulate NF-kappa-B-induced genes, through IL1A-dependent induction of NF-kappa-B inhibitor alpha (NFKBIA/IKBA). Upon stimulation with 12-O-tetradecanoylphorbol-13-acetate (TPA), phosphorylates EIF4G1, which modulates EIF4G1 binding to MKNK1 and may be involved in the regulation of EIF4E phosphorylation. Phosphorylates KIT, leading to inhibition of KIT activity. Phosphorylates ATF2 which promotes cooperation between ATF2 and JUN, activating transcription.